Reaction class: C1z-C1z:C5x+*-*+O7x:C1a+C1x+C1y-C1a+C1x+C1y; C5x-C7x:C1z+*-*+O7x:C1x+O5x-C1x+O6a
KEGG reaction class RC00605 (atom-type changes at the reaction centre, the different atoms and the matched atoms)

## Substrate-product pairs
Androstenedione / Testololactone

## Reactions
Androstenedione + Reduced acceptor + Oxygen <=> Testololactone + Acceptor + H2O (R01833)
Androstenedione + NADPH + H+ + Oxygen <=> Testololactone + NADP+ + H2O (R08205)

## Pathways
Steroid hormone biosynthesis (rn00140)
